Automatic matches of the figure's words to Homo sapiens gene names (unchecked): TRBV20OR9-2, TRA, TRB, TRD, TRG, CD28, CD27, CRK, MAPK14, MAPK1, AIMP2, GRAP2, AHSA1, POLDIP2, MAPK11, MAPK12, MAPK13, SUPT20H, MAPK3, MAPK8, MAPK9, MAPK10, ASPRV1

Caption: Phosphorylation of p38-MAPK drives SASP-related cytokine production in premature senescent T lymphocytes. Senescent T lymphocytes exhibit phosphorylation of p38-mitogen-activated protein kinase (p38-MAPK) by a sestrin-mediated intrasensory signaling pathway that is maintained over time. Phosphorylation of p38-MAPK (p-p38-MAPK) inhibits autophagy by sequestering the p38-MAPK interacting protein (p38IP), necessary to translocate autophagy-related protein (ATG)-9 to the autophagosome. Inhibition of autophagy results in defective clearance of dysfunctional mitochondria, which accumulate and cause the rise of intracellular reactive oxygen species (ROS) levels that act as inducers of the senescence-associated secretory phenotype (SASP)-related cytokine production (Created with BioRender.com).
Paper: Premature Senescence of T-cells Favors Bone Loss During Osteolytic Diseases. A New Concern in the Osteoimmunology Arena. Luis González-Osuna, et al. Aging Dis. 2021 Aug;12(5):1150-1161. PMC8279535, F5
Pathway figure: Premature Senescence of T-cells Favors Bone Loss During Osteolytic Diseases. A New Concern in the Osteoimmunology Arena
